Stabilization and accumulation of cytoplasmic beta-catenin (Canonical) ( Canonical Wnt signaling pathway Diagram )

Organism: Homo sapiens
Source: INOH (Pathway Commons 12) P219

Evidence (PubMed): 15473860

Steps in order:

Step 1: Phosphorylation
Reaction: Arrow/LRP5/6 → Arrow/LRP5/6_p {phosphorylated}
Compartment: integral component of plasma membrane
Where:
  Arrow/LRP5/6: family of Homo sapiens LRP6, LRP5; Drosophila melanogaster arr
  Arrow/LRP5/6_p: family of Homo sapiens LRP6, LRP5; Drosophila melanogaster arr
Evidence (PubMed): 15473860, 14731402
Next: step 3

Step 2: Dissociation
Reaction: Axin:APC:beta-catenin:GSK-3 {form 1} → beta-catenin + APC + Axin + GSK-3
Compartment: cytosol
Where:
  Axin:APC:beta-catenin:GSK-3 {form 1} = complex of beta-catenin, APC, Axin, GSK-3
  beta-catenin: family of Homo sapiens CTNNB1; Caenorhabditis elegans wrm-1; Drosophila melanogaster arm; Xenopus laevis ctnnb1.L
  APC: family of Homo sapiens APC; Caenorhabditis elegans apr-1; Drosophila melanogaster Apc; Xenopus laevis apc.L
  Axin: family of Homo sapiens AXIN1, AXIN2; Drosophila melanogaster Axn; Xenopus laevis axin1.L
  GSK-3: any of GSK3B
Evidence (PubMed): 15473860
Follows, from another pathway: Beta catenin degradation signaling (Canonical) ( Canonical Wnt signaling pathway Diagram ); Signaling without Wnt (Canonical) ( Canonical Wnt signaling pathway Diagram )
Next: step 3, step 6

Step 3: Binding
Reaction: Arrow/LRP5/6_p {phosphorylated} [integral component of plasma membrane] + Axin [cytosol] → Axin:Arrow/LRP5/6 [plasma membrane]
Where:
  Axin:Arrow/LRP5/6 = complex of Axin, Arrow/LRP5/6_p {phosphorylated}
Evidence (PubMed): 15473860, 12636921, 14731402, 11336703
Next: step 7

Step 4: Binding
Reaction: Frizzled [integral component of plasma membrane] + Dsh [cytosol] → Frizzled:Dsh {form 1} [plasma membrane]
Where:
  Frizzled: family of Homo sapiens O16147, FZD9, FZD7, FZD1, FZD8, FZD2, FZD10, FZD5, FZD4, FZD3, FZD6; Drosophila melanogaster fz2
  Dsh: family of Homo sapiens DVL2, DVL1, DVL3, DVL1P1; Drosophila melanogaster dsh
  Frizzled:Dsh {form 1} = complex of Frizzled, Dsh
Evidence (PubMed): 15473860, 14636582
Next: step 7, step 6, step 5

Step 5: Phosphorylation
Reaction: Dsh → Dsh_p {phosphorylated}
Compartment: extrinsic component of cytoplasmic side of plasma membrane
Catalyst: CKIe
Where:
  Dsh_p: family of Homo sapiens DVL2, DVL1, DVL3, DVL1P1; Drosophila melanogaster dsh
  CKIe: family of Homo sapiens CSNK1E; Xenopus laevis csnk1e.L
Evidence (PubMed): 10517632, 10656974

Step 6: Binding
Reaction: GSK-3 [cytosol] + Dsh [extrinsic component of cytoplasmic side of plasma membrane] + GBP/Frat [cytosol] → Dsh:GBP/Frat:GSK-3 [extrinsic component of cytoplasmic side of plasma membrane]
Where:
  GBP/Frat: family of Homo sapiens FRAT2, FRAT1; Xenopus laevis frat2.S
  Dsh:GBP/Frat:GSK-3 = complex of GSK-3, Dsh, GBP/Frat
Evidence (PubMed): 10882137, 10684251, 9635432, 15473860, 10428961

Step 7: Binding
Reaction: Dsh + Axin → Dsh:Axin {form 1}
Compartment: extrinsic component of cytoplasmic side of plasma membrane
Where:
  Dsh:Axin {form 1} = complex of Dsh, Axin
Evidence (PubMed): 10688669, 15473860

Participating genes (25): APC, AXIN1, AXIN2, CSNK1E, CTNNB1, DVL1, DVL1P1, DVL2, DVL3, FRAT1, FRAT2, FZD1, FZD10, FZD2, FZD3, FZD4, FZD5, FZD6, FZD7, FZD8, FZD9, GSK3B, LRP5, LRP6, O16147
Drosophila melanogaster genes: Apc, Axn, arm, arr, dsh, fz2
Xenopus laevis genes: apc.L, axin1.L, csnk1e.L, ctnnb1.L, frat2.S
Caenorhabditis elegans genes: apr-1, wrm-1